EC 3.1.1.79: hormone-sensitive lipase (BRENDA) (part 3 of 4)

Protein in Bos taurus: studied in [Tsujita 1993, Lee 1988, Tsujita 1989, Yeaman 1994, Small 1989, Cordle 1986]; LIPE (P16386) [Yonezawa 2008, De Koster 2018]
Natural substrates and products in Bos taurus: diacylglycerol + H2O -> monoacylglycerol + a carboxylate [Yeaman 1994]; monoacylglycerol + H2O -> glycerol + a carboxylate [Yeaman 1994]; triacylglycerol + H2O -> diacylglycerol + a carboxylate [Yeaman 1994]
Substrates and products in Bos taurus: cholesteryl oleate + H2O -> cholesterol + oleate [Tsujita 1993, Tsujita 1989, Small 1989, Cordle 1986]; p-nitrophenyl butyrate + H2O -> p-nitrophenol + butanoate [Tsujita 1993, Tsujita 1989, Yeaman 1994]; triolein + H2O -> dioleoylglycerol + oleate [Tsujita 1993, Tsujita 1989]; 1,2-dioleoyl-sn-glycerol + H2O -> 2-oleylglycerol + oleate [Lee 1988, Small 1989, Cordle 1986]; cholesteryl oleate + H2O -> cholesterol + oleate (18.5% of activity with 1-oleoyl-2-oleylglycerol) [Lee 1988]; dehydroepiandrosterone oleate + H2O -> dehydroepiandrosterone + oleate (12.9% of activity with 1-oleoyl-2-oleylglycerol) [Lee 1988]; estradiol-17-beta-oleate + H2O -> 17-beta-estradiol + oleate (17.9% of activity with 1-oleoyl-2-oleylglycerol) [Lee 1988]; estradiol-17-beta-palmitate + H2O -> 17-beta-estradiol + palmitate (18.3% of activity with 1-oleoyl-2-oleylglycerol) [Lee 1988]; testosterone oleate + H2O -> testosterone + oleate (1.4% of activity with 1-oleoyl-2-oleylglycerol) [Lee 1988]; diacylglycerol + H2O -> monoacylglycerol + a carboxylate [Tsujita 1989]; monoacylglycerol + H2O -> glycerol + a carboxylate [Tsujita 1989]; p-nitrophenyl acetate + H2O -> p-nitrophenol + acetate [Tsujita 1989]; p-nitrophenyl laurate + H2O -> p-nitrophenol + laurate [Tsujita 1989]; p-nitrophenyl palmitate + H2O -> p-nitrophenol + palmitate [Tsujita 1989]; triacylglycerol + H2O -> diacylglycerol + a carboxylate [Tsujita 1989]
Activators (+) in Bos taurus: phosphatidylcholine (0.075 mM, slight activation upon incorporation into cholestryl oleate liquid crystals) [Tsujita 1993]; phosphatidylethanolamine (0.075 mM, approx. 6fold activation upon incorporation into cholestryl oleate liquid crystals) [Tsujita 1993]; cyclic AMP-dependent protein kinase (phosphorylation, 40% activation of triolein hydrolyzing activity) [Tsujita 1989]; HSL inhibitor (reduced activity in macrophage foam cells due to increased activity of an inhibitor protein) [Yeaman 1994]; Phospholipid [Yeaman 1994]; stearate and palmitate, saturated fatty acids but not unsaturated fatty acids (oleate and linoleate) induce up-regulation of HSL mRNA in a time- and concentration-dependent manner in bMEC. Oleate and linoleate induce no up-regulation of HSL mRNA [Yonezawa 2008]
Inhibitors (-) in Bos taurus: Hg2+ (0.005 mM, approx. 50% inhibition, 0.02 mM, approx. 70% inhibition) [Lee 1988]; phenylmethanesulfonyl fluoride (0.01 mM, approx. 75% inhibition, 0.01 mM, approx. 90% inhibition) [Lee 1988]; diisopropylfluorophosphate (0.012 mM, 50% inhibition after 30 min incubation) [Tsujita 1989]; Emulgen 120 (0.1%, 955 of cholesteryl oleate hydrolysis) [Tsujita 1989]; NaF (20 mM, 50% inhibition of p-nitrophenyl butyrate hydrolysis, 70% of triolein hydrolysis, 60% of cholesteryl hydrolysis) [Tsujita 1989]; diisopropylfluorophosphate [Small 1989]; diisopropyl fluorophosphate (complete inhibition) [Cordle 1986]; insulin (5-10 ng/ml) induces down-regulation of HSL, dexamethasone (50250 nM) induces down-regulation of HSL, bovine growth hormone (50 ng/ml) induces down-regulation of HSL [Yonezawa 2008]; CAY10499 (in periparturient dairy cows, the compound inhibits basal lipolysis negligibly at 11 d prepartum, but at 11 and 24 d postpartum it reduces basal lipolysis by 36.1% and 43.1%, respectively) [De Koster 2018]
KM in Bos taurus: 0.011 mM for cholesteryl oleate (cholesteryl oleate vesicles, 37°C, pH 6.8) [Tsujita 1993]; 0.012 mM for cholesteryl oleate (cholesteryl oleate emulsion, 37°C, pH 6.8) [Tsujita 1993]; 0.099 mM for cholesteryl oleate (liquid crystals of cholesteryl oleate, 37°C, pH 6.8) [Tsujita 1993]; 0.164 mM for p-nitrophenyl butyrate (37°C, pH 6.8) [Tsujita 1989]
Specific activity in Bos taurus: 0.3 µmol/min/mg (hydrolysis of estradiol-17-beta-oleate) [Lee 1988]; 2.6 µmol/min/mg (hydrolysis of 1-oleoyl-2-oleylglycerol) [Lee 1988]; 0.8 µmol/min/mg (hydrolysis of p-nitrophenyl laurate) [Tsujita 1989]; 0.9 µmol/min/mg (hydrolysis of p-nitrophenyl palmitate) [Tsujita 1989]; 3.8 µmol/min/mg (hydrolysis of cholesteryl oleate) [Tsujita 1989]; 4.7 µmol/min/mg (hydrolysis of p-nitrophenyl acetate) [Tsujita 1989]; 22 µmol/min/mg (hydrolysis of p-nitrophenyl butyrate) [Tsujita 1989]; 0.068 µmol/min/mg (cholesteryl oleate hydroylsis) [Small 1989]; 2.8 µmol/min/mg (1-oleoyl-2-oleylglycerol) [Small 1989]; 1.45 µmol/min/mg (hydrolysis of cholesteryl oleate) [Cordle 1986]; 30 µmol/min/mg (hydrolysis of 1-oleoyl-2-O-oleylglycerol) [Cordle 1986]
Function in Bos taurus: physiological function (HSL contribution to basal lipolysis is negligible prepartum in periparturient dairy cows. HSL is a major driver of subcutaneous adipose tissue lipolytic responses postpartum. Reduced lipogenesis is an important contributor to fatty acid release from subcutaneous adipose tissue) [De Koster 2018]
Source tissue in Bos taurus: adipose tissue [Tsujita 1993, Yeaman 1994]; placenta (cotyledon) [Lee 1988]; macrophage [Yeaman 1994]; cardiac muscle [Small 1989]; adipose tissue (perirenal) [Cordle 1986]; mammary epithelial cell (bMEC) [Yonezawa 2008]; mammary gland [Yonezawa 2008]
Post-translational modification in Bos taurus: phosphoprotein [Lee 1988, Tsujita 1989, Yeaman 1994, Cordle 1986]
Subunits in Bos taurus: x * 84000, SDS-PAGE [Lee 1988, Cordle 1986]; x * 84000, immunoprecipitation [Small 1989]
Molecular weight in Bos taurus: 84000 Da (x * 84000, SDS-PAGE) [Lee 1988, Cordle 1986]; 84000 Da (x * 84000, immunoprecipitation) [Small 1989]
pH optimum in Bos taurus: 6.8 [Tsujita 1993]
pH range in Bos taurus: 5-9 (approx. 50% of maximal activity at pH 5.5 and pH 8.5, respectively) [Tsujita 1993]
Storage in Bos taurus: -20°C, 500 mM phosphate buffer, pH 7.0, 50% glycerol, 100 mM benzamidine, 1 mM dithiothreitol, 0.2% C13E12, 5 mg/ml leupeptin and 1 mg/ml pepstatin, at least 2 months, no loss of activity [Cordle 1986]
Purification in Bos taurus: pH 5.0, DE-52, hydroxyapatite [Lee 1988]; pH 5.0, DE-52, Phenyl-Sepharose, Mono Q, Mono S [Tsujita 1989]; pH 5.0, DE-52, hydroxyapatite, Phenyl-Sepharose, Heparin-Sepharose [Small 1989]; pH 5.0, DE-52, hydroxylapatite, Phenyl-Sepharose, heparin-Sepharose [Cordle 1986]
Names used in Bos taurus: HSL [Tsujita 1993, Yeaman 1994, Small 1989, Yonezawa 2008]; hormone-sensitive lipase [Yonezawa 2008]

Protein in uncultured bacterium: Q0GMU2 [Nam 2009]; Q4TZQ3 (identified from a metagenomic library by functional screening) [Ngo 2013]; H6BDX1 [Huang 2016]
Substrates and products in uncultured bacterium: p-nitrophenyl acetate + H2O -> ? (using various p-nitrophenyl esters as substrates. Enzyme efficiently hydrolyzes p-nitrophenyl acetate (75%), p-nitrophenyl butyrate (100%), p-nitrophenyl carproate (55%) and p-nitrophenyl caprylate (50%), a lower level of hydrolysis is observed for p-nitrophenyl decanoate (25%), p-nitrophenyl palmitate (2%) and p-nitrophenyl stearate (2%)) [Nam 2009]; p-nitrophenyl butyrate + H2O -> ? (using various p-nitrophenyl esters as substrates. Enzyme efficiently hydrolyzes p-nitrophenyl acetate (75%), p-nitrophenyl butyrate (100%), p-nitrophenyl carproate (55%) and p-nitrophenyl caprylate (50%), a lower level of hydrolysis is observed for p-nitrophenyl decanoate (25%), p-nitrophenyl palmitate (2%) and p-nitrophenyl stearate (2%)) [Nam 2009]; p-nitrophenyl caproate + H2O -> ? (using various p-nitrophenyl esters as substrates. Enzyme efficiently hydrolyzes p-nitrophenyl acetate (75%), p-nitrophenyl butyrate (100%), p-nitrophenyl carproate (55%) and p-nitrophenyl caprylate (50%), a lower level of hydrolysis is observed for p-nitrophenyl decanoate (25%), p-nitrophenyl palmitate (2%) and p-nitrophenyl stearate (2%)) [Nam 2009]; p-nitrophenyl caprylate + H2O -> ? (using various p-nitrophenyl esters as substrates. Enzyme efficiently hydrolyzes p-nitrophenyl acetate (75%), p-nitrophenyl butyrate (100%), p-nitrophenyl carproate (55%) and p-nitrophenyl caprylate (50%), a lower level of hydrolysis is observed for p-nitrophenyl decanoate (25%), p-nitrophenyl palmitate (2%) and p-nitrophenyl stearate (2%)) [Nam 2009]; p-nitrophenyl decanoate + H2O -> ? (using various p-nitrophenyl esters as substrates. Enzyme efficiently hydrolyzes p-nitrophenyl acetate (75%), p-nitrophenyl butyrate (100%), p-nitrophenyl carproate (55%) and p-nitrophenyl caprylate (50%), a lower level of hydrolysis is observed for p-nitrophenyl decanoate (25%), p-nitrophenyl palmitate (2%) and p-nitrophenyl stearate (2%)) [Nam 2009]; p-nitrophenyl palmitate + H2O -> ? (using various p-nitrophenyl esters as substrates. Enzyme efficiently hydrolyzes p-nitrophenyl acetate (75%), p-nitrophenyl butyrate (100%), p-nitrophenyl carproate (55%) and p-nitrophenyl caprylate (50%), a lower level of hydrolysis is observed for p-nitrophenyl decanoate (25%), p-nitrophenyl palmitate (2%) and p-nitrophenyl stearate (2%)) [Nam 2009]; p-nitrophenyl stearate + H2O -> ? (using various p-nitrophenyl esters as substrates. Enzyme efficiently hydrolyzes p-nitrophenyl acetate (75%), p-nitrophenyl butyrate (100%), p-nitrophenyl carproate (55%) and p-nitrophenyl caprylate (50%), a lower level of hydrolysis is observed for p-nitrophenyl decanoate (25%), p-nitrophenyl palmitate (2%) and p-nitrophenyl stearate (2%)) [Nam 2009]
Substrates and products in uncultured bacterium: 4-methylumbelliferyl acetate + H2O -> 4-methylumbelliferol + acetate [Ngo 2013]; 4-nitrophenyl acetate + H2O -> 4-nitrophenol + acetate [Ngo 2013, Huang 2016]; 4-nitrophenyl butyrate + H2O -> 4-nitrophenol + butyrate [Ngo 2013]; the enzyme shows broad substrate specificity, with a strong preference towards short-chain esters, e.g. 4-nitrophenyyl acetateand 4-nitrophenyyl butyrate, little activity is observed towards long-chain esters such as 4-nitrophenyl dodecanoate [Ngo 2013]; Est22 hydrolyzes 4-nitrophenyl esters up to C8, while the enzymatic activity decreases significantly with increasing chain length [Huang 2016]
Activators (+) in uncultured bacterium: Triton X-100 (1%, 130% of initial activity) [Huang 2016]; Tween 20 (1%, 200% of initial activity) [Huang 2016]; Tween 80 (1%, 160% of initial activity) [Huang 2016]
Inhibitors (-) in uncultured bacterium: Ba2+ (10 mM, 40% loss of activity) [Huang 2016]; Cu2+ (10 mM, complete loss of activity) [Huang 2016]; Ni2+ (10 mM, 50% loss of activity) [Huang 2016]; SDS (1%, complete loss of activity) [Huang 2016]; Zn2+ (10 mM, complete loss of activity) [Huang 2016]
KM in uncultured bacterium: 1.06 mM for p-nitrophenyl butyrate (Vmax value is 493.6 microM/min) [Nam 2009]; 0.4899 mM for 4-nitrophenyl acetate (pH 7.5, 40°C) [Huang 2016]
kcat in uncultured bacterium: 3160 s-1 for 4-nitrophenyl acetate (pH 7.5, 40°C) [Huang 2016]
Specific activity in uncultured bacterium: 2065 µmol/min/mg (substrate 4-nitrophenyl acetate, pH 7.5, 40°C) [Huang 2016]
Function in uncultured bacterium: the enzyme contains a catalytic Ser201 and the other two catalytic residues Asp303 and His333, that perfectly match to corresponding residues in proteins within the HSL family [Ngo 2013]
Variants in uncultured bacterium: crosslinking of purified recombinant enzyme by glutaraldehyde, the enzyme aggragates show increased stability compared to free enzyme [Ngo 2013]; D287A (active site mutant, significant decrease in activity, mutant forms oligomers instead of dimers) [Huang 2016]; H317A (active site mutant, significant decrease in activity, mutant forms oligomers instead of dimers) [Huang 2016]; S188A (active site mutant, significant decrease in activity) [Huang 2016]
Subunits in uncultured bacterium: dimer (four molecules in the asymmetric unit of the enzyme are arranged as a dimer of dimers, the enzyme exhibits an alpha/beta-hydrolase fold consisting of a central beta-sheet enclosed by alpha-helices on both sides) [Ngo 2013]; dimer (2 * 238900, calculated from sequence including His-tag) [Huang 2016]
Molecular weight in uncultured bacterium: 79100 Da (gel filtration, multi-angle light scattering) [Huang 2016]
pH optimum in uncultured bacterium: 9 [Nam 2009]; 8 (assay at) [Ngo 2013]; 7.5 [Huang 2016]
Temperature optimum in uncultured bacterium: 35 °C [Nam 2009]; 22 °C (assay at) [Ngo 2013]; 40 °C [Huang 2016]
Temperature range in uncultured bacterium: 35 °C (95% of maximum activity) [Huang 2016]
pH stability in uncultured bacterium: 5.5-9 (purified enzyme is broadly stable within a pH range of 5.5-9.0) [Nam 2009]
Organic solvents in uncultured bacterium: acetonitrile (15%, complete loss of activity) [Huang 2016]; dimethylformamide (15%, 95% loss of activity) [Huang 2016]
Crystal structure in uncultured bacterium: hanging-drop vapor-diffusion method [Nam 2009]; purified recombinant wild-type and selenomethionine-labeled enzyme, mixing of 0.001 ml of protein solution and 0.001 ml of reservoir solution, method optimization, X-ray diffraction structure determination and analysis at 1.49 A resolution [Ngo 2013]; structures of wild type and mutated Est22 with its product 4-nitrophenol, to 1.4-2.43 A. Est22 exhibits an alpha/beta-hydrolase fold consisting of a catalytic domain and a substrate-recognizing cap domain. Residues Ser188, Asp287, and His317 comprise the catalytic triad in the catalytic domain. 4-Nitrophenol occupies the substrate binding pocket and forms hydrogen bonds with adjacent residues Gly108, Gly109, and Gly189 [Huang 2016]
Cloning in uncultured bacterium: overexpressed in BL21(DE3) cells [Nam 2009]; gene Est25, phylogenetic analysis, sequence comparisons, recombinant expression of His-tagged enzyme in Escherichia coli strain XL1-Blue [Ngo 2013]; expression in Escherichia coli [Huang 2016]
Purification in uncultured bacterium: recombinant His-tagged enzyme by nickel affinity chromatography, gel filtration, and ultrafiltration [Ngo 2013]; recombinant protein [Huang 2016]
Application in uncultured bacterium: drug development (the requirement of dimerization for the function and stability of HSL-family enzymes focuses attention on the dimeric interface as a potential target for structure-aided drug design) [Ngo 2013]; synthesis (the glutaraldehyde-medited crosslinked enzyme, showing increased stability, can be used as a biocatalyst in biotransformation processes) [Ngo 2013]
Names used in uncultured bacterium: EstE5 [Nam 2009]; EstE5 protein [Nam 2009]; hormone-sensitive lipase [Nam 2009]; HSL [Nam 2009, Ngo 2013]; Est25 [Ngo 2013]; Est22 [Huang 2016]

Protein in Malassezia globosa: LIP1 (A8PUY1), MDL2 (A8PUY5), LIP2 (A8QCW4), LIP3 (A8QDF0) [Sommer 2016]
Substrates and products in Malassezia globosa: dilinolein + H2O -> monolineoylglycerol + linoleate (complete conversion) [Sommer 2016]; dilinolein + H2O -> monolineoylglycerol + linoleate (over 50% conversion) [Sommer 2016]; dipalmitin + H2O -> monopalmitoylglycerol + palmitate (complete conversion) [Sommer 2016]; dipalmitolein + H2O -> monopalmitoleoylglycerol + palmitoleate (complete conversion) [Sommer 2016]; dipalmitolein + H2O -> monopalmitoleoylglycerol + palmitoleate (over 50% conversion) [Sommer 2016]; distearin + H2O -> monostearoylglycerol + stearate (complete conversion) [Sommer 2016]; distearin + H2O -> monostearoylglycerol + stearate (over 50% conversion) [Sommer 2016]; Lip2 substrate specificity, overview [Sommer 2016]; Lip3 substrate specificity, overview [Sommer 2016]; no activity of enzyme Lip1 with tristearin, trilinolein, and tripalmitoylglycerol. Lip1 substrate specificity, overview [Sommer 2016]; no activity with dipalmitin, MDL2 substrate specificity, overview [Sommer 2016]; trihexadecenoin + H2O -> dihexadecenoin + hexadecenoate (complete conversion) [Sommer 2016]; trihexadecenoin + H2O -> dihexadecenoin + hexadecenoate (below 30% conversion) [Sommer 2016]; trilinolein + H2O -> 1,2-dilinoleoylglycerol + oleate (complete conversion) [Sommer 2016]; tripalmitin + H2O -> 1,2-dipalmitoylglycerol + palmitate (complete conversion) [Sommer 2016]; tristearin + H2O -> 1,2-distearoylglycerol + stearate (complete conversion) [Sommer 2016]
Function in Malassezia globosa: evolution (Lip1 is a family class 3 lipase. Family class 3 lipases are specific for mono- and diacylglycerols, but exhibit no regioselective production of diacylglycerols, in Malassezia globosa only LIP family lipases show activity on triacylglycerides. Comparisons of sequences and structures of Malassezia globosa lipases, overview) [Sommer 2016]; evolution (Lip1 is a family class LIP lipase. Family class 3 lipases are specific for mono- and diacylglycerols, but exhibit no regioselective production of diacylglycerols, in Malassezia globosa only LIP family lipases show activity on triacylglycerides. Comparisons of sequences and structures of Malassezia globosa lipases, overview) [Sommer 2016]; catalytic residues are Asp28 and His281 [Sommer 2016]; catalytic residues are Asp44 and His378 [Sommer 2016]; catalytic residues are Ser197, Asp44, and His378 [Sommer 2016]; physiological function (the enzyme plays a potential role in colonizing human skin) [Sommer 2016]
Localisation in Malassezia globosa: extracellular (the enzyme is secreted) [Sommer 2016]; the enzyme contains a 19 amino-acid signal peptide [Sommer 2016]
Post-translational modification in Malassezia globosa: glycoprotein (Lip1 contains two possible N-glycosylated asparagine residues, D205 and D253) [Sommer 2016]; glycoprotein (Lip2 contains two possible N-glycosylated asparagine residues, D98 and D230) [Sommer 2016]; glycoprotein (Lip3 contains two possible N-glycosylated asparagine residues, D98 and D230) [Sommer 2016]; glycoprotein (MDL2 contains three possible N-glycosylated asparagine residues, D102, D161, and D253) [Sommer 2016]
Subunits in Malassezia globosa: x * 33700, about, sequence calculation [Sommer 2016]; x * 49400, about, sequence calculation [Sommer 2016]; x * 49500, about, sequence calculation [Sommer 2016]
pH optimum in Malassezia globosa: 5.5 (assay at) [Sommer 2016]
Temperature optimum in Malassezia globosa: 30 °C (assay at) [Sommer 2016]
Cloning in Malassezia globosa: gene MGL_0797, DNA and amino acid sequence determination and analysis, phylogenetic analysis and tree, recombinant expression of His7-tagged enzyme in Escherichia coli strain NEB10-beta, recombinant expression of His7-tagged enzyme in Pichia pastoris strain GS115 [Sommer 2016]; gene MGL_0799, DNA and amino acid sequence determination and analysis, phylogenetic analysis and tree, recombinant expression of His7-tagged enzyme in Escherichia coli strain NEB10-beta, recombinant expression of His7-tagged enzyme in Pichia pastoris strain GS115 [Sommer 2016]; gene MGL_4054, DNA and amino acid sequence determination and analysis, phylogenetic analysis and tree, recombinant expression of His7-tagged enzyme in Escherichia coli strain NEB10-beta, recombinant expression of His7-tagged enzyme in Pichia pastoris strain GS115 [Sommer 2016]; gene MGL_4197, DNA and amino acid sequence determination and analysis, phylogenetic analysis and tree, recombinant expression of His7-tagged enzyme in Escherichia coli strain NEB10-beta, recombinant expression of His7-tagged enzyme in Pichia pastoris strain GS115 [Sommer 2016]
Purification in Malassezia globosa: recombinant His7-tagged enzyme from Pichia pastoris strain GS115 by nickel affinity chromatography [Sommer 2016]
Names used in Malassezia globosa: Lip1 [Sommer 2016]; LIP2 [Sommer 2016]; LIP3 [Sommer 2016]; MdL2 [Sommer 2016]; MgLip2 [Sommer 2016]; MgLip3 [Sommer 2016]; MGL_0797 [Sommer 2016]; MGL_0799 [Sommer 2016]; MGL_4054 [Sommer 2016]; MGL_4197 [Sommer 2016]; MgMDL2 [Sommer 2016]; secreted lipase [Sommer 2016]

Protein in Saccharolobus solfataricus: est (Q97VU2) (SSO2517 can be expressed as SsoNDELTA or SsoNDELTAlong (longer version of SsoNDELTA with an extended N-terminus)) [Mandrich 2007]; A0A0E3GVY6 [Choi 2016]
Substrates and products in Saccharolobus solfataricus: p-nitrophenyl hexanoate + H2O -> p-nitrophenol + hexanoate (SsoNDELTAlong, is 15fold more active with the substrate p-nitrophenyl hexanoate than SsoNDELTA) [Mandrich 2007]; p-nitrophenyl-dodecanoate + H2O -> p-nitrophenol + dodecanoate (SsoNDELTA shows 4.4fold lower activity than SsoNDELTAlong with p-nitrophenyl-dodecanoate as substrate) [Mandrich 2007]; tributyrylglycerol + H2O -> ? (SsoNDELTA shows 6old lower activity than SsoNDELTAlong with glyceryl tributyrate as substrate) [Mandrich 2007]; tridecanoylglycerol + H2O -> ? (SsoNDELTA shows 4.7fold higher activity than SsoNDELTAlong with glyceryl tridecanoate as substrate) [Mandrich 2007]; trihexanoylglycerol + H2O -> ? (SsoNDELTA shows 4fold lower activity than SsoNDELTAlong with glyceryl trihexanoate as substrate) [Mandrich 2007]; trioctanoylglycerol + H2O -> ? (SsoNDELTA shows 1.7fold lower activity than SsoNDELTAlong with glyceryl trioctanoate as substrate) [Mandrich 2007]; trioleoylglycerol + H2O -> ? (SsoNDELTA shows 10fold higher activity than SsoNDELTAlong with glyceryl trioleate as substrate) [Mandrich 2007]; 4-nitrophenol caprylate + H2O -> 4-nitrophenol + caprylate [Choi 2016]; tributyrin + H2O -> dibutyrin + butyrate [Choi 2016]
Inhibitors (-) in Saccharolobus solfataricus: 4-chloromercuribenzoate [Choi 2016]; diethyl dicarbonate [Choi 2016]; diisopropylfluorophosphate [Choi 2016]; HgCl2 [Choi 2016]; PMSF [Choi 2016]
KM in Saccharolobus solfataricus: 0.03 mM for p-nitrophenyl hexanoate (50°C, SsoNDELTAlong) [Mandrich 2007]; 0.054 mM for p-nitrophenyl hexanoate (50°C, SsoNDELTA) [Mandrich 2007]
kcat in Saccharolobus solfataricus: 2.5 s-1 for p-nitrophenyl hexanoate (50°C, SsoNDELTA) [Mandrich 2007]; 34.5 s-1 for p-nitrophenyl hexanoate (50°C, SsoNDELTAlong) [Mandrich 2007]
Function in Saccharolobus solfataricus: evolution (archaeon Sulfolobus solfataricus P1 carboxylesterase is a thermostable enzyme belonging to the mammalian hormone-sensitive lipase (HSL) family. Enzyme SsoP1Est belongs to the HSL family exhibiting a classic alpha/beta hydrolase fold by sequence alignment with homologous esterases, which were well characterized in the structure. Thus, it contains a typical catalytic triad of esterases, which is expected to be composed of Ser151, Asp244, and His274, and another typical oxyanion hole, which is presumed to be composed of Gly80, Gly81, and Ala152) [Choi 2016]; residues Ser151, Asp244, and His274 form the catalytic triad of the native SsoP1Est, residues Gly80, Gly81, and Ala152 form the oxyanion hole. Enzyme structure homology modeling, overview [Choi 2016]
Variants in Saccharolobus solfataricus: A152F (site-directed mutagenesis, the mutant shows 12.83% activity compared to wild-type) [Choi 2016]; C101S (site-directed mutagenesis, the mutant shows 31.55% activity compared to wild-type) [Choi 2016]; C103S (site-directed mutagenesis, the mutant shows 17.95% activity compared to wild-type) [Choi 2016]; C184S (site-directed mutagenesis, the mutant shows 16.93% activity compared to wild-type) [Choi 2016]; C94S (site-directed mutagenesis, the mutant shows 11.90% activity compared to wild-type) [Choi 2016]; D244N (site-directed mutagenesis, the mutant shows 1.55% activity compared to wild-type) [Choi 2016]; G80E (site-directed mutagenesis, the mutant shows 14.09% activity compared to wild-type) [Choi 2016]; G81E (site-directed mutagenesis, the mutant shows 16.94% activity compared to wild-type) [Choi 2016]; H274N (site-directed mutagenesis, almost inactive mutant) [Choi 2016]; the cysteine residues are located near the active site or at the positions inducing any conformational changes of the enzyme by their replacement with serine residues [Choi 2016]; S151A (site-directed mutagenesis, inactive mutant) [Choi 2016]
Subunits in Saccharolobus solfataricus: x * 33500, about, sequence calculation, x * 34000, recombinant wild-type and mutant enzymes, SDS-PAGE [Choi 2016]
pH optimum in Saccharolobus solfataricus: 6.5 (SsoNDELTAlong, substrate: p-nitrophenyl hexanoate) [Mandrich 2007]; 7 (assay at) [Choi 2016]
pH range in Saccharolobus solfataricus: 4.5-7.5 (pH 4.5: 80% of maximal activity, pH 7.5: about 65% of maximal activity, substrate: p-nitrophenyl hexanoate, SsoNDELTAlong) [Mandrich 2007]
Temperature optimum in Saccharolobus solfataricus: 85 °C (substrate: p-nitrophenyl hexanoate, SsoNDELTAlong) [Mandrich 2007]; 60 °C (assay at) [Choi 2016]
Temperature range in Saccharolobus solfataricus: 70-90 °C (70°C: substrate: about 75% of maximal activity, 90°C: about 90% of maximal activity, p-nitrophenyl hexanoate, SsoNDELTAlong) [Mandrich 2007]
Cloning in Saccharolobus solfataricus: expression in Escherichia coli [Mandrich 2007]; sequence comparisons, recombinant expression of wild-type and mutant enzymes in Escherichia coli strain BL21 (DE3), subcloning in Escherichia coli strain DH5alpha [Choi 2016]
Purification in Saccharolobus solfataricus: recombinant wild-type 19.35fold to homogeneity and of mutant enzymes, from Escherichia coli strain BL21 (DE3), by heat treatment and hydrophobic interaction chromatography [Choi 2016]
Names used in Saccharolobus solfataricus: hormone-sensitive lipase [Mandrich 2007]; SSO2517 [Mandrich 2007]; SsoNDELTA [Mandrich 2007]; SsoNDELTAlong (longer version of SsoNDELTA the protein with an extended N-terminus) [Mandrich 2007]; alpha/beta hydrolase (UniProt) [Choi 2016]; HSL-like carboxylesterase [Choi 2016]; SsoP1Est [Choi 2016]

Protein in Halalkalibacterium halodurans: BH2248 (Q9KAN9) [Dua 2017]
Substrates and products in Halalkalibacterium halodurans: 1-myristoyl-2-oleoyl-3-palmitoyl glycerol + H2O -> myristate + oleate + palmitate + ? (racemic substrate) [Dua 2017]; 4-nitrophenyl butanoate + H2O -> 4-nitrophenol + butanoate [Dua 2017]; 4-nitrophenyl caprate + H2O -> 4-nitrophenol + caprate [Dua 2017]; 4-nitrophenyl caprylate + H2O -> 4-nitrophenol + caprylate [Dua 2017]; 4-nitrophenyl laurate + H2O -> 4-nitrophenol + laurate (best substrate) [Dua 2017]; 4-nitrophenyl myristate + H2O -> 4-nitrophenol + myristate [Dua 2017]; 4-nitrophenyl palmitate + H2O -> 4-nitrophenol + palmitate (70% of the activity with 4-nitrophenyl laurate) [Dua 2017]; 4-nitrophenyl stearate + H2O -> 4-nitrophenol + stearate [Dua 2017]; coconut oil + H2O -> laurate + ? [Dua 2017]; cod liver oil + H2O -> oleate + ? [Dua 2017]; palm oil + H2O -> palmitate + ? [Dua 2017]; tricaproyl glycerol + H2O -> dicaproyl glycerol + caprate [Dua 2017]; trioleoyl glycerol + H2O -> dioleoyl glycerol + oleate [Dua 2017]; tripalmitoyl glycerol + H2O -> dipalmitoyl glycerol + palmitate [Dua 2017]
Inhibitors (-) in Halalkalibacterium halodurans: not inhibitory: EDTa or EGTA, dithiothreitol at 5 mM [Dua 2017]; Pb2+ (5 mM, 65% residual activity) [Dua 2017]; PMSF (5 mM, 17% residual activity) [Dua 2017]; SDS (5 mM, 63% residual activity) [Dua 2017]
KM in Halalkalibacterium halodurans: 0.363 mM for 4-nitrophenyl palmitate (pH 9.0, 60°C) [Dua 2017]; 0.376 mM for 4-nitrophenyl palmitate (pH 9.0, 40°C) [Dua 2017]; 41.66 mM for trioleoyl glycerol (pH 9.0, 60°C) [Dua 2017]; 45.45 mM for tripalmitoyl glycerol (pH 9.0, 60°C) [Dua 2017]; 84.75 mM for tricaproyl glycerol (pH 9.0, 60°C) [Dua 2017]
kcat in Halalkalibacterium halodurans: 2763 s-1 for tricaproyl glycerol (pH 9.0, 60°C) [Dua 2017]; 3078 s-1 for tripalmitoyl glycerol (pH 9.0, 60°C) [Dua 2017]; 5280 s-1 for trioleoyl glycerol (pH 9.0, 60°C) [Dua 2017]; 10930 s-1 for 4-nitrophenyl palmitate (pH 9.0, 40°C) [Dua 2017]; 15260 s-1 for 4-nitrophenyl palmitate (pH 9.0, 60°C) [Dua 2017]
kcat/KM in Halalkalibacterium halodurans: 67.7 mM-1 s-1 for tripalmitoyl glycerol (pH 9.0, 60°C) [Dua 2017]; 126.7 mM-1 s-1 for trioleoyl glycerol (pH 9.0, 60°C) [Dua 2017]; 326 mM-1 s-1 for tricaproyl glycerol (pH 9.0, 60°C) [Dua 2017]; 29066 mM-1 s-1 for 4-nitrophenyl palmitate (pH 9.0, 40°C) [Dua 2017]; 42033 mM-1 s-1 for 4-nitrophenyl palmitate (pH 9.0, 60°C) [Dua 2017]
Subunits in Halalkalibacterium halodurans: monomer (1 * 42300, calculated from sequence) [Dua 2017]
Molecular weight in Halalkalibacterium halodurans: 42000 Da (gel filtration) [Dua 2017]
pH optimum in Halalkalibacterium halodurans: 9 [Dua 2017]
pH range in Halalkalibacterium halodurans: 7-10 (more than 80% of maximum activity) [Dua 2017]
Temperature optimum in Halalkalibacterium halodurans: 60 °C [Dua 2017]
Thermal stability in Halalkalibacterium halodurans: 45 °C (96 h, 57% residual activity) [Dua 2017]; 90 °C (half-life 200 min) [Dua 2017]; 100 °C (half-life 35 min) [Dua 2017]
Organic solvents in Halalkalibacterium halodurans: hexane (fatty acid preference during triacylglyceride hydrolysis alters with the organic solvents. In 50% n-hexane, C12 and C18:1 are the major fatty acids released, whereas C4 is the major fatty acid released when the hydrolysis is carried out in n-butanol) [Dua 2017]
Cloning in Halalkalibacterium halodurans: expression in Escherichia coli [Dua 2017]
Purification in Halalkalibacterium halodurans: recombinant protein [Dua 2017]
Names used in Halalkalibacterium halodurans: Blip [Dua 2017]

References:
[Tsujita 1993] Tsujita,T.; Okuda, H. Hydrolysis of cholesteryl oleate liquid crystals by hormon-sensitive lipase (1993), J. Biochem., 113, 264-269.
[Lee 1988] Lee, F.T.; Adams, J.B.; Garton, A.J.; Yeaman, S.J. Hormone-sensitive lipase is involved in the hydrolysis of lipoidal derivatives of estrogens and other steroid hormones (1988), Biochim. Biophys. Acta, 963, 258-264.
[Tsujita 1989] Tsujita, T.; Ninomiya, H.; Okuda, H. p-Nitrophenyl butyrate hydrolyzing activity of hormone-sensitive lipase from bovine adipose tissue (1989), J. Lipid Res., 30, 997-1004.
[Yeaman 1994] Yeaman, S.J.; Smith, G.M.; Jepson, C.A.; Wood, S.L.; Emmison, N. The multifunctional role of hormone-sensitive lipase in lipid metabolism (1994), Adv. Enzyme Regul., 34, 355-370.
[Small 1989] Small, C.A.; Garton, A.J.; Yeaman, S.J. The presence and role of hormone-sensitive lipase in heart muscle (1989), Biochem. J., 258, 67-72.
[Cordle 1986] Cordle, S.R.; Colbran, R.J.; Yeaman, S.J. Hormone-sensitive lipase from bovine adipose tissue (1986), Biochim. Biophys. Acta, 887, 51-57.
[Mandrich 2007] Mandrich, L.; Pezzullo, M.; Rossi, M.; Manco, G. SSoNDELTA and SSoNDELTAlong: two thermostable esterases from the same ORF in the archaeon Sulfolobus solfataricus? (2007), Archaea, 2, 109-115.
[Yonezawa 2008] Yonezawa, T.; Haga, S.; Kobayashi, Y.; Katoh, K.; Obara, Y. Regulation of hormone-sensitive lipase expression by saturated fatty acids and hormones in bovine mammary epithelial cells (2008), Biochem. Biophys. Res. Commun., 376, 36-39.
[Nam 2009] Nam, K.H.; Kim, M.Y.; Kim, S.J.; Priyadarshi, A.; Lee, W.H.; Hwang, K.Y. Structural and functional analysis of a novel EstE5 belonging to the subfamily of hormone-sensitive lipase (2009), Biochem. Biophys. Res. Commun., 379, 553-556.
[Ngo 2013] Ngo, T.D.; Ryu, B.H.; Ju, H.; Jang, E.; Park, K.; Kim, K.K.; Kim, T.D. Structural and functional analyses of a bacterial homologue of hormone-sensitive lipase from a metagenomic library (2013), Acta Crystallogr. Sect. D, 69, 1726-1737.
[Choi 2016] Choi, Y.H.; Lee, Y.N.; Park, Y.J.; Yoon, S.J.; Lee, H.B. Identification of amino acids related to catalytic function of Sulfolobus solfataricus P1 carboxylesterase by site-directed mutagenesis and molecular modeling (2016), BMB Rep., 49, 349-354 .
[Dua 2017] Dua, A.; Gupta, R. Functional characterization of hormone sensitive-like lipase from Bacillus halodurans synthesis and recovery of pNP-laurate with high yields (2017), Extremophiles, 21, 871-889 .
[Sommer 2016] Sommer, B.; Overy, D.P.; Haltli, B.; Kerr, R.G. Secreted lipases from Malassezia globosa recombinant expression and determination of their substrate specificities (2016), Microbiology, 162, 1069-1079 .
[Huang 2016] Huang, J.; Huo, Y.; Ji, R.; Kuang, S.; Ji, C.; Xu, X.; Li, J. Structural insights of a hormone sensitive lipase homologue Est22 (2016), Sci. Rep., 6, 28550 .
[De Koster 2018] De Koster, J.; Nelli, R.; Strieder-Barboza, C.; de Souza, J.; Lock, A.; Contreras, G. The contribution of hormone sensitive lipase to adipose tissue lipolysis and its regulation by insulin in periparturient dairy cows (2018), Sci. Rep., 8, 13378 .